Organism: Homo sapiens
Source: DisGeNet, disease

Members (2):
- CARD9, CLEC7A

Category: Candidiasis, Familial, 2